MNXR207100: reaction in the MetaNetX namespace

Reaction: ITP (MNXM1103428) + beta-D-fructose (MNXM1364098) = IDP (MNXM1104559) + H(+) (MNXM1) + keto-D-fructose 6-phosphate (MNXM89629)
Mass and charge balanced.
Compounds:
- ITP (MNXM1103428; chebi:61402), C10H11N4O14P3, charge -4, SMILES O=C1NC=NC2=C1N=CN2[C@@H]1O[C@H](COP(=O)([O-])OP(=O)([O-])OP(=O)([O-])[O-])[C@@H](O)[C@H]1O
- beta-D-fructose (MNXM1364098; chebi:28645), C6H12O6, charge 0, SMILES OC[C@H]1O[C@](O)(CO)[C@@H](O)[C@@H]1O
- IDP (MNXM1104559; chebi:58280), C10H11N4O11P2, charge -3, SMILES O=C1NC=NC2=C1N=CN2[C@@H]1O[C@H](COP(=O)([O-])OP(=O)([O-])[O-])[C@@H](O)[C@H]1O
- H(+) (MNXM1; mnx:PROTON), H, charge 1, SMILES [H+]
- keto-D-fructose 6-phosphate (MNXM89629; chebi:57579), C6H11O9P, charge -2, SMILES O=C(CO)[C@@H](O)[C@H](O)[C@H](O)COP(=O)([O-])[O-]

The same reaction in each source database:
- VMH r0357: ITP(3-) + D-Fructose => h + IDP(3-) + D-Fructose 6-phosphate
